# Fluoroimide
KEGG compound C18551

[Properties]
* Formula: C10H4Cl2FNO2
* Exact mass: 258.9603
* Mol weight: 260.0487

[Classification]
* Pesticides > Pesticides > Fungicides > Dicarboximide fungicides

[Cross-references]
* CAS: 41205-21-4
* PubChem: 124489225
* ChEBI: 81826
